Pathway figure: Proposed model
Paper: Effects of low intracellular glutathione and CbrA-CbrB-Crc signaling on methylglyoxal sensitivity in Pseudomonas aeruginosa LasR-deficient mutants. Ana Altamirano, et al. J Bacteriol. 2025 Oct;207(10). PMC12548427, F5

Caption: Proposed model. Factors that influence MGO toxicity in P. aeruginosa: (i) GshA and GshB are required for GSH biosynthesis. GSH is required for H2O2 detoxification by glutathione peroxidases, converting GSH into its oxidized form, GSSG. (ii) Glyoxalase pathway requires GSH for MGO detoxification into D-lactate. GSH is recycled in this process. (iii) LasR is required for intracellular GSH levels through an unknown mechanism. Both LasR and Crc influence resistance to MGO through unknown mechanisms
